M_2_Keto_isovalerate (cpd16265) in ModelSEED biochemistry

formula C5H7O3, charge -1, mass 115.0

Formed in:
- 2-Oxoglutarate + L-Valine <=> L-Glutamate + M_2_Keto_isovalerate (rxn11388)
Consumed in:
- NAD + CoA + H+ + M_2_Keto_isovalerate <=> NADH + CO2 + M_Isobutyryl_CoA (rxn11389)